ZNF524: innate immunity interactions
Curated in InnateDB. Organism: Homo sapiens.

ZNF524 interacts with ADNP (physical association). anti tag coimmunoprecipitation, epithelial cell, embryonic kidney cell line, PMID 26186194
ZNF524 interacts with C1QBP (physical association). anti tag coimmunoprecipitation, epithelial cell, embryonic kidney cell line, PMID 26186194
ZNF524 interacts with CHD4 (physical association). anti tag coimmunoprecipitation, epithelial cell, embryonic kidney cell line, PMID 26186194
ZNF524 interacts with CHMP1A (physical association). anti tag coimmunoprecipitation, epithelial cell, embryonic kidney cell line, PMID 26186194
ZNF524 interacts with CREB1 (physical association; ZNF524 dna). chromatin immunoprecipitation array, lymphocyte, chronic myeloid leukemia cell line, PMID 18160048
ZNF524 interacts with THG1L (physical association). anti tag coimmunoprecipitation, epithelial cell, embryonic kidney cell line, PMID 26186194
ZNF524 interacts with VRK3 (physical association). anti tag coimmunoprecipitation, epithelial cell, embryonic kidney cell line, PMID 26186194
ZNF524 interacts with YY1AP1 (physical association). anti tag coimmunoprecipitation, epithelial cell, embryonic kidney cell line, PMID 26186194